Methylglyoxal degradation in Vibrio vulnificus (strain CMCP6)

Class: Secondary metabolite metabolism

Sub-pathway: (R)-lactate from methylglyoxal
Step 2 of 2: Hydroxyacylglutathione hydrolase, gene gloB (VV1_1883), UniProt Q8DBD8, EC 3.1.2.6
  an S-(2-hydroxyacyl)glutathione + H2O = a 2-hydroxy carboxylate + glutathione + H(+) [RHEA:21864]
  Cofactors: Zn(2+)
  Function: Thiolesterase that catalyzes the hydrolysis of S-D-lactoyl-glutathione to form glutathione and D-lactic acid.
  Evidence for the pathway: by sequence model
